KAP120 (SGD:S000006046)
Organism: Saccharomyces cerevisiae S288C
Type: Gene Ontology causal activity model

Annotated activities:
- KAP120 acts in protein import into nucleus [physical interaction: PMID 16581791]
- KAP120 acts in protein import into nucleus (input SWI6) [mutant phenotype: PMID 20219973]
- KAP120 has nuclear import signal receptor activity [direct assay: PMID 20219973]
- KAP120 has nucleocytoplasmic carrier activity; input SWI6 [direct assay: PMID 20219973]
Other statements:
- KAP120 (located in cytoplasm) [direct assay: PMID 10684247]
- KAP120 (located in nucleus) [direct assay: PMID 10684247]